Transformation of lanosterol to cholesterol
Signed pathway graph from Reactome. Organism: Homo sapiens.

- TPNH activates or gives rise to (+) Desmosterol; 7-Dehydrodesmosterol; Formate; H2O; Zymosterol; Cholesterol; TPN
- O2 activates or gives rise to (+) 7-Dehydrodesmosterol; Formate; TPN; H2O
- DPN activates or gives rise to (+) NADH; CO2; H+
- H+ activates or gives rise to (+) Desmosterol; 7-Dehydrodesmosterol; Formate; H2O; Zymosterol; Cholesterol; TPN
- Lanosterol activates or gives rise to (+) H2O; TPN; Formate
- SC4MOL activates or gives rise to (+) TPN; H2O
- CYP51A1 activates or gives rise to (+) Formate
- DHCR24 activates or gives rise to (+) Cholesterol
- DHCR7 activates or gives rise to (+) TPN
- EBP activates or gives rise to (+) 5alpha-cholesta-7,24-dien-3beta-ol
- HSD17B7 activates or gives rise to (+) Zymosterol
- Zymosterol activates or gives rise to (+) 5alpha-cholesta-7,24-dien-3beta-ol
- 5alpha-cholesta-7,24-dien-3beta-ol activates or gives rise to (+) TPN; H2O; 7-Dehydrodesmosterol
- LBR activates or gives rise to (+) TPN
- NSDHL activates or gives rise to (+) NADH
- SC5DL activates or gives rise to (+) 7-Dehydrodesmosterol
- 7-Dehydrodesmosterol activates or gives rise to (+) Desmosterol; TPN
- Desmosterol activates or gives rise to (+) Cholesterol
- TM7SF2 activates or gives rise to (+) TPN

Genes (10): CYP51A1, DHCR24, DHCR7, EBP, HSD17B7, LBR, MSMO1, NSDHL, SC5D, TM7SF2